Organism: Mus musculus
Source: miRTarBase
Content: experimentally tested microRNA to target interactions; genes are those of the organism named

Weak evidence from HITS-CLIP聽, PMID 24038734 (1):
- Plcg2 (phospholipase C, gamma 2)

microRNA: hsa-miR-575
